MNXR161160: Phospholipid: diacylglycerol acyltransferase (20:5(5Z,8Z,11Z,14Z,17Z)/20:5(5Z,8Z,11Z,14Z,17Z)/18:2(9Z,12Z))

Reaction: 1,2-Diacyl-sn-glycerol(20:5(5Z,8Z,11Z,14Z,17Z)/20:5(5Z,8Z,11Z,14Z,17Z)) (MNXM1091561) + Phosphatidylethanolamine(18:1(9Z)/18:2(9Z,12Z)) (MNXM1093879) = Triacylglycerol (20:5(5Z,8Z,11Z,14Z,17Z)/20:5(5Z,8Z,11Z,14Z,17Z)/18:2(9Z,12Z)) (MNXM1094229) + 1-Oleoylglycerophosphoethanolamine (Delta 9) (MNXM9584)
Not balanced or not checked.

The same reaction in each source database:
- BiGG PLDAGAT_EPA_EPA_LNA_PE_14_c (Phospholipid: diacylglycerol acyltransferase (20:5(5Z,8Z,11Z,14Z,17Z)/20:5(5Z,8Z,11Z,14Z,17Z)/18:2(9Z,12Z))): 1-Acyl-sn-glycero-3-phosphoethanolamine (n-C18:1) + Triacylglycerol (20:5(5Z,8Z,11Z,14Z,17Z)/20:5(5Z,8Z,11Z,14Z,17Z)/18:2(9Z,12Z)) = 1,2-Diacyl-sn-glycerol(20:5(5Z,8Z,11Z,14Z,17Z)/20:5(5Z,8Z,11Z,14Z,17Z)) + Phosphatidylethanolamine(18:1(9Z)/18:2(9Z,12Z))
